Pathway figure: Hypothetical involvement of glucokinase (GK) and therefore glucokinase activators (GKAs) in the preservation and growth promotion of pancreatic Beta-cells
Paper: Repair of diverse diabetic defects of β-cells in man and mouse by pharmacological glucokinase activation. Nicolai M. Doliba, et al. Diabetes Obes Metab. ;14(0 3):109-119. PMC4433321, F8
Text mining of the figure suggests these Homo sapiens genes: BAD, IRS2, PDX1

Caption: Hypothetical involvement of glucokinase (GK) and therefore glucokinase activators (GKAs) in the preservation and growth promotion of pancreatic β-cells. The interaction between GK and protein factors governing apoptosis [(BCL-2, BCL-XL, BAD, BAK, BAX) the latter two proapoptotic factors situated furthest downstream in the pathway but not shown] is highlighted. The P-BAD/GK complex and its association with mitochondria is shown [,]. For more details on P-BAD formation and the targeting of the proapoptotic factor to mitochondria and the ER, see [,]. The glucose and thus GK dependency of glucagon-like peptide-1 (GLP-1), insulin and acetylcholine initiated signalling processes is sketched in. It is hypothesized that activation of these pathways and their enhancement by GKAs protects β-cells from proapoptotic diabetogenic factors and enhances β-cell replication or neogenesis. It is further speculated that persistent deviations of free intracellular calcium from a basal set point may favour apoptosis but that transient, perhaps oscillatory changes of calcium may be beneficial. Note that for simplicity’s sake, the well established PKA, EPAC and PKC signalling in insulin release is not shown. Selected abbreviations: Akt or PKB, protein kinase B; Ach, acetylcholine; BAD, P-BAD, BCL-2 and BCL-x, mediators of apoptosis and antiapoptosis; CAC, citric acid cycle; DAG, diacylglycerol; ER, endoplasmic reticulum; EPAC, Rap GTPase guanine nucleotide exchange factor; ET, electron transport and oxidative phosphorylation; FoxO, mediator of insulin and insulin like growth factor signalling; GLP-1, glucagon like peptide 1; IRS-2, insulin receptor substrate 2; IP3, trisphosphoinositol; NRs, G-protein-coupled nutrient receptors; Pdx-1 or IPF-1, insulin promoter factor 1; PIP2, phosphotidyl inositol biphosphate; PKA, protein kinase A; PKC, protein kinase C; Pyr, pyruvate. Modified from [].
